Possible Homo sapiens genes, matched automatically to the figure's text: C3, C4B, TNF
Possible Mus musculus genes, matched automatically to the figure's text: C3, C4b, ti, Tnf

Caption: When CRPS patient IgM is injected intraplantarly or intrathecally into 3-week post fracture muMT mice it attaches to autoantigenic material released from apoptotic cells in the skin or spinal cord. When pentameric IgM binds to antigenic material larger than itself it can induce the conformational changes required to allow C1q binding. C1q, together with C1r and C1s, form the C1 complex that is activated when C1q binds to the antigen-antibody complex. Activation of the C1 complex initiates the classical complement pathway, thus generating the C5a complement components capable of activating the C5aR receptors expressed by skin macrophages and spinal cord microglia and inducing the release of the proinflammatory cytokines (IL-1, IL-6, and TNF) contributing to nociceptive sensitization in the fracture model of CRPS.
Paper: C5a complement and cytokine signaling mediate the pronociceptive effects of complex regional pain syndrome patient IgM in fracture mice. Xiaoyou Shi, et al. Pain. :10.1097/j.pain.0000000000002150. PMC8049958, F12
Pathway figure: Hypothesis that autoimmune signaling pathways mediate the pronociceptive effects CRPS patient IgM in muMT fracture mice lacking immunoglobulin
